Ortholog: proteasome maturation protein
KEGG ortholog K11599
Symbol: POMP, UMP1

[Pathways]
Proteasome (map03050)

[Diseases]
Keratosis linearis with ichthyosis congenita and sclerosing keratoderma (H00790)
Proteasome-associated autoinflammatory syndrome (H02532)

[Functional classification]
KEGG Orthology (KO) > Brite Hierarchies > Protein families: genetic information processing > Proteasome
Proteasome > Eukaryotic proteasome > Assembling factors > Assembling chaperones

[Genes in model organisms]
Homo sapiens (human): POMP
Mus musculus (house mouse): Pomp
Drosophila melanogaster (fruit fly): Pomp
Saccharomyces cerevisiae (budding yeast): UMP1
Arabidopsis thaliana (thale cress): AT1G67250, AT5G38650
Rattus norvegicus (rat): Pomp
Danio rerio (zebrafish): pomp
Schizosaccharomyces pombe (fission yeast): ump1
Oryza sativa japonica (Japanese rice): 107277711, 136355193, 4331035, 4333335, 4346694, 9266437

[References]
Fricke B et al. The proteasome maturation protein POMP facilitates major steps of 20S proteasome formation at the endoplasmic reticulum. EMBO Rep 8:1170-5 (2007) doi:10.1038/sj.embor.7401091
